formestane
Mus musculus, Comparative Toxicogenomics Database, MeSH C014594

Effects on cell and tissue processes:
- formestane inhibits the reaction [Oxygen deficiency results in increased negative regulation of ATP biosynthetic process], in Myocytes, Cardiac, Cell Line (PMID 28942281)
